Reaction: MONOMER-57 = PD04099 + phosphoenolpyruvate
Not balanced or not checked.
Compounds:
- MONOMER-57 (MNXM570844; seedM:cpd29348)
- PD04099 (MNXM588849; seedM:cpd29477)
- phosphoenolpyruvate (MNXM73; chebi:58702), C3H2O6P, charge -3, SMILES C=C(OP(=O)([O-])[O-])C(=O)[O-]

The same reaction in each source database:
- ModelSEED: Phosphoenolpyruvate + PD04099 = MONOMER-57

Names: RXN0-289.c

Source identifiers: ModelSEED rxn28636
MetaNetX MNXR178409
